Organism: Homo sapiens

Steps in order:

Step 1. CYP46A1 24-hydroxylates CHOL
Reaction: NADPH [cytosol] + O2 [cytosol] + H+ [cytosol] + CHOL [endoplasmic reticulum membrane] => 24OH-CHOL [endoplasmic reticulum membrane] + H2O [cytosol] + NADP+ [cytosol]
Catalyst: CYP46A1 [endoplasmic reticulum membrane], cholesterol 24-hydroxylase activity (EC 1.14.14.25)
Cholesterol 24-hydroxylase (CYP46A1), an enzyme associated with the ER membrane, catalyses the 24-hydroxylation of cholesterol (CHOL) to 24-hydroxycholesterol (24OH-CHOL). In the body, this enzyme is expressed predominantly in the brain and is thought to play a major role in cholesterol turnover there (Lund et al. 1999, Mast et al. 2003).
Where:
  CHOL = cholesterol
  24OH-CHOL = (24S)-24-hydroxycholesterol
Evidence (PubMed): 14640697, 11969205, 10377398
Next: step 2

Step 2. Efflux of 24-hydroxycholesterol
Reaction: 24OH-CHOL [endoplasmic reticulum membrane] => 24OH-CHOL [extracellular region]
24-hydroxycholesterol is transported from the endoplasmic reticulum to the extracellular space. In humans, this event is the major source of 24-hydroxycholesterol in the blood and is the means by which the molecule, generated from cholesterol in the brain, is transported to the liver for conversion to bile acids and bile salts. While transport proteins are likely to play a role in this process, and the 24-hydroxycholesterol is likely to occur as part of a lipoprotein complex in the blood, the relevant proteins have not been identified (Lutjohann et al. 1996; Bjorkhem et al. 1998).
Evidence (PubMed): 9717719, 8790411
Next: step 3

Step 3. Influx of 24-hydroxycholesterol
Reaction: 24OH-CHOL [extracellular region] => 24OH-CHOL [endoplasmic reticulum membrane]
24-hydroxycholesterol is transported from the extracellular space to the endoplasmic reticulum. In humans, this event is the means by which the molecule, generated from cholesterol in the brain, is taken up by liver cells for conversion to bile acids and bile salts. While transport proteins are likely to play a role in this process, these proteins have not been identified (Lutjohann et al. 1996; Bjorkhem et al. 1998).
Evidence (PubMed): 9717719, 8790411
Next: step 4

Step 4. CYP39A1 7-hydroxylates 24OH-CHOL
Reaction: NADPH [cytosol] + O2 [cytosol] + 24OH-CHOL [endoplasmic reticulum membrane] + H+ [cytosol] => CHOL7a,24(S)DIOL [endoplasmic reticulum membrane] + H2O [cytosol] + NADP+ [cytosol]
Catalyst: CYP39A1 [endoplasmic reticulum membrane], oxysterol 7-alpha-hydroxylase activity
24-hydroxycholesterol 7-alpha-hydroxylase (CYP39A1), located on the ER membrane, 7-alpha-hydroxylates 24-hydroxycholesterol (24OH-CHOL) to cholest-5-ene-3beta,7alpha,24-triol (CHOL7a,24(S)DIOL). In the body, expression of CYP39A1 is restricted to the liver and is involved in bile acid metabolism (Li-Hawkins et al. 2000).
Where:
  CHOL7a,24(S)DIOL = (24S)-7alpha,24-dihydroxycholesterol
Evidence (PubMed): 10748047
Next: step 5

Step 5. Cholest-5-ene-3beta,7alpha,24(S)-triol + NAD+ => 4-cholesten-7alpha,24(S)-diol-3-one + NADH + H+
Reaction: CHOL7a,24(S)DIOL [endoplasmic reticulum membrane] + NAD [cytosol] => 4CHOL7a,24(S)DONE [endoplasmic reticulum membrane] + NADH [cytosol] + H+ [cytosol]
Catalyst: HSD3B7 [endoplasmic reticulum membrane], 3-beta-hydroxy-Delta5-steroid dehydrogenase (NAD+) activity (EC 1.1.1.145)
Cholest-5-ene-3beta,7alpha,24(S)-triol and NAD+ react to form 4-cholesten-7alpha,24(S)-diol-3-one and NADH + H+, catalyzed by HSD3B7 (3 beta-hydroxysteroid dehydrogenase type 7) in the endoplasmic reticulum membrane. Its function in vivo has been confirmed in studies of patients with defects in bile acid synthesis (Schwarz et al. 2000).
Where:
  4CHOL7a,24(S)DONE = (24S)-7alpha,24-dihydroxycholest-4-en-3-one
Evidence (PubMed): 11067870, 12679481
Next: step 18, step 6

Step 6. CYP8B1 12-hydroxylates 4CHOL7a,24(S)DIOL
Reaction: NADPH [cytosol] + 4CHOL7a,24(S)DONE [endoplasmic reticulum membrane] + O2 [cytosol] + H+ [cytosol] => 4CHOL7a,12a,24(S)TONE [endoplasmic reticulum membrane] + H2O [cytosol] + NADP+ [cytosol]
Catalyst: CYP8B1 [endoplasmic reticulum membrane], sterol 12-alpha-hydroxylase activity (EC 1.14.14.139)
Sterol 12alpha hydroxylase (CYP8B1) catalyses the 12-alpha-hydroxylation of 4-cholesten-7alpha,24(S)-diol-3-one (4CHOL7a,24(S)DONE) to 4-cholesten-7-alpha,12-alpha,24(S)-triol-3-one (4CHOL7a,12a,24(S)TONE). While the human gene has been cloned (Gafvels et al. 1999), its protein product has not been characterised, and the enzymatic properties of human CYP8B1 protein are inferred from those of its well-characterised rabbit homolog (Ishida et al. 1992).
These papers support Reaction:192157 "CYP8B1 12-hydroxylates 4CHOL7aOLONE" but not this one, so this reaction has been set to _doRelease = false.
Where:
  4CHOL7a,12a,24(S)TONE = (24S)-7alpha,12alpha,24-trihydroxycholest-4-en-3-one
Evidence (PubMed): 10051404, 1400444
Next: step 7

Step 7. 4-cholesten-7alpha,12alpha,24(S)-triol-3-one is reduced to 5beta-cholestan-7alpha,12alpha,24(S)-triol-3-one
Reaction: NADPH [cytosol] + 4CHOL7a,12a,24(S)TONE [endoplasmic reticulum membrane] + H+ [cytosol] => 5beta-cholestan-7alpha,12alpha,24(S)-triol-3-one [cytosol] + NADP+ [cytosol]
Catalyst: AKR1D1 [cytosol], alcohol dehydrogenase (NADP+) activity (EC 1.1.1.2)
4-cholesten-7alpha,12alpha,24(S)-triol-3-one and NADPH + H+ react to form 5beta-cholesten-7alpha,12alpha,24(S)-triol-3-one and NADP+. This reaction is catalyzed by AKR1D1 (3-oxo-5-beta-steroid 4-dehydrogenase). AKR1D1 is localized to the cytosol, and in the course of the reaction its steroid substrate moves from the endoplasmic reticulum membrane to the cytosol. It is unclear whether this translocation results simply from its increased hydrophilicity or is mediated by the enzyme or another transport protein (Russell 2003).
Where:
  5beta-cholestan-7alpha,12alpha,24(S)-triol-3-one = (24S)-7alpha,12alpha,24-trihydroxy-5beta-cholestan-3-one
Evidence (PubMed): 12543708, 7508385
Next: step 8

Step 8. 5Beta-cholestan-7alpha,12alpha,24(S)-triol-3-one is reduced to 5beta-cholestan-3alpha,7alpha,12alpha,24(S)-tetrol
Reaction: NADPH + 5beta-cholestan-7alpha,12alpha,24(S)-triol-3-one + H+ => 5beta-cholestan-3alpha,7alpha,12alpha,24(S)-tetrol + NADP+
Location: cytosol
Catalyst: Aldo-keto reductase family, alcohol dehydrogenase (NADP+) activity (EC 1.1.1.2)
5Beta-cholesten-7alpha,12alpha,24(S)-triol-3-one and NADPH + H+ form 5beta-cholestan-3alpha,7alpha,12alpha,24(S)-tetrol and NAPDP+. The reaction is catalyzed by 3alpha-hydroxysteroid dehydrogenase (AKR1C4), a cytosolic enzyme belonging to the aldo-keto reductase family (Dufort et al. 2001). Biochemical studies with rat proteins raise the possibility that other related enzymes may also carry out this reaction in vivo (Russell 2003).
Where:
  5beta-cholestan-3alpha,7alpha,12alpha,24(S)-tetrol = (24S)-5beta-cholestane-3alpha,7alpha,12alpha,24-tetrol
  Aldo-keto reductase family = any of AKR1C4, AKR1C1, AKR1C3, AKR1C2
Evidence (PubMed): 12543708, 11158055
Next: step 9

Step 9. 5beta-cholestan-3alpha,7alpha,12alpha,24(S)-tetrol is translocated from the cytosol to the mitochondrial matrix
Reaction: 5beta-cholestan-3alpha,7alpha,12alpha,24(S)-tetrol [cytosol] => 5beta-cholestan-3alpha,7alpha,12alpha,24(S)-tetrol [mitochondrial matrix]
Catalyst: unknown START protein [mitochondrial inner membrane], alcohol transmembrane transporter activity
5beta-cholestan-3alpha,7alpha,12alpha,24(S)-tetrol is translocated from the cytosol to the mitochondrial matrix. The transporter that mediates its passage across the inner mitochondrial membrane is unknown: the StAR protein that performs this function for cholesterol at the start of steroid hormone biosynthesis is excluded as StAR is not expressed in liver. Other members of the START family of transporters are candidates, however (Russell 2003).
Evidence (PubMed): 12543708
Next: step 10

Step 10. 5beta-cholestan-3alpha,7alpha,12alpha,24(S)-tetrol is hydroxylated to 5beta-cholestan-3alpha,7alpha,12alpha,24(S), 27-pentol
Reaction: NADPH + O2 + 5beta-cholestan-3alpha,7alpha,12alpha,24(S)-tetrol + H+ => H2O + NADP+ + 5beta-cholestan-3alpha,7alpha,12alpha,24(S),27-pentol
Location: mitochondrial matrix
Catalyst: CYP27A1, steroid hydroxylase activity
5beta-cholestan-3alpha,7alpha,12alpha,24(S)-tetrol, NADPH + H+, and O2 react to form 5beta-cholestan-3alpha,7alpha,12alpha,24(S),27-pentol, NADP+, and H2O. This reaction occurs in the mitochondrial matrix, catalyzed by CYP27A1.
Where:
  5beta-cholestan-3alpha,7alpha,12alpha,24(S),27-pentol = (24S)-5beta-cholestane-3alpha,7alpha,12alpha,24,26-pentol
Evidence (PubMed): 1708392, 9660774, 2019602
Next: step 11

Step 11. 5beta-cholestan-3alpha,7alpha,12alpha,24(S),27-pentol is oxidized to 3alpha,7alpha,12alpha,24(S)-tetrahydroxy-5beta-cholestan-27-al
Reaction: NADPH + 5beta-cholestan-3alpha,7alpha,12alpha,24(S),27-pentol + O2 + H+ => H2O + NADP+ + 3alpha,7alpha,12alpha,24(S)-tetrahydroxy-5beta-cholestan-27-al
Location: mitochondrial matrix
Catalyst: CYP27A1, steroid hydroxylase activity
5beta-cholestan-3alpha,7alpha,12alpha,24(S),27-pentol, NADPH + H+, and O2 react to form 3alpha,7alpha,12alpha,24(S)-tetrahydroxy-5beta-cholestan-27-al, NADP+, and H2O. This oxidation reaction occurs in the mitochondrial matrix, catalyzed by CYP27A1.
Where:
  3alpha,7alpha,12alpha,24(S)-tetrahydroxy-5beta-cholestan-27-al = (24S)-3alpha,7alpha,12alpha,24-tetrahydroxy-5beta-cholestan-26-al
Evidence (PubMed): 1708392, 9660774
Next: step 12

Step 12. 3alpha,7alpha,12alpha,24(S)-tetrahydroxy-5beta-cholestan-27-al is oxidized to 3alpha,7alpha,12alpha,24(S)-tetrahydroxy-5beta-cholestanoate (TetraHCA)
Reaction: NADPH + 3alpha,7alpha,12alpha,24(S)-tetrahydroxy-5beta-cholestan-27-al + O2 + H+ => TetraHCA + NADP+ + H2O
Location: mitochondrial matrix
Catalyst: CYP27A1, steroid hydroxylase activity
3alpha,7alpha,12alpha,24(S)-tetrahydroxy-5beta-cholestan-27-al, NADPH + H+, and O2 react to form 3alpha,7alpha,12alpha,24(S)-tetrahydroxy-5beta-cholestanoate (TetraHCA), NADP+, and H2O. This oxidation reaction occurs in the mitochondrial matrix, catalyzed by CYP27A1.
Where:
  TetraHCA = (24S)-3alpha,7alpha,12alpha,24-tetrahydroxy-5beta-cholestan-26-oate
Evidence (PubMed): 1708392, 9660774
Next: step 13

Step 13. TetraHCA [mitochondrial matrix] => TetraHCA [cytosol]
Reaction: TetraHCA [mitochondrial matrix] => TetraHCA [cytosol]
TetraHCA (3alpha,7alpha,12alpha,24(S)-tetrahydroxy-5beta-cholestanoate) is translocated from the mitochondrial matrix to the cytosol. The transporter that mediates its passage across the inner mitochondrial membrane has not been identified (Russell 2003). VLCS (SLC27A2), one of the enzymes that catalyzes CoA conjugation of TetraHCA, may also be present in peroxisomes, and Mihalik et al. (2002) have hypothesized that TetraHCA could be translocated unchanged from the mitochondrial matrix to the peroxisomal matrix and undergo conjugation there.
Evidence (PubMed): 12543708, 11980911
Next: step 14, step 15

Step 14. TetraHCA is conjugated with Coenzyme A (SLC27A5 BACS)
Reaction: TetraHCA + CoA-SH + ATP => AMP + 25(R) TetraHCA-CoA + H2O + PPi
Location: cytosol
Catalyst: SLC27A5 [endoplasmic reticulum membrane], long-chain fatty acid-CoA ligase activity (EC 6.2.1.3)
TetraHCA (25(R) 3alpha,7alpha,12alpha,24(S)-tetrahydroxy-5beta-cholestanoate), coenzyme A, and ATP react to form the CoA conjugate of 25(R) TetraHCA, AMP, pyrophosphate and water. This cytosolic reaction is catalyzed by SLC27A5 (BACS). SLC27A2 (VLCS) also catalyzes this reaction; the relative contributions of the two enzymes to de novo bile acid synthesis in vivo are not certain (Mihalik et al. 2002).
Where:
  CoA-SH = coenzyme A(4-)
  25(R) TetraHCA-CoA = 3alpha,7alpha,12alpha,24-tetrahydroxy-5beta-cholestan-26-oyl-CoA
Evidence (PubMed): 10749848, 10479480, 11980911
Next: step 16

Step 15. TetraHCA is conjugated with Coenzyme A (SLC27A2 VLCS)
Reaction: TetraHCA + CoA-SH + ATP => AMP + 25(R) TetraHCA-CoA + H2O + PPi
Location: cytosol
Catalyst: SLC27A2 [endoplasmic reticulum membrane], long-chain fatty acid-CoA ligase activity (EC 6.2.1.3)
TetraHCA (25(R) 3alpha,7alpha,12alpha,24(S)-tetrahydroxy-5beta-cholestanoate), coenzyme A, and ATP react to form the CoA conjugate of 25(R) TetraHCA, AMP, pyrophosphate and water. This cytosolic reaction is catalyzed by SLC27A2 (VLCS). SLC27A5 (BACS) also catalyzes this reaction; the relative contributions of the two enzymes to de novo bile acid synthesis in vivo are not certain (Mihalik et al. 2002).
Evidence (PubMed): 10749848, 10479480, 11980911
Next: step 16

Step 16. 25(R) TetraHCA-CoA [ cytosol] => 25(R) TetraHCA-CoA [peroxisome]
Reaction: 25(R) TetraHCA-CoA [cytosol] => 25(R) TetraHCA-CoA [peroxisomal matrix]
25(R) TetraHCA-CoA is transported from the cytosol into the peroxisome, in an ATP-dependent process mediated by an unknown transport protein in the peroxisomal membrane (Russell 2003; Une et al. 2003).
Evidence (PubMed): 12543708, 12966071
Next: step 17

Step 17. 25(R) TetraHCA-CoA => (24R, 25R) 3alpha,7alpha,12alpha,24-tetrahydroxy-5beta-cholestanoyl-CoA
Reaction: 25(R) TetraHCA-CoA => (24R, 25R) 3alpha,7alpha,12alpha,24-tetrahydroxy-5beta-cholestanoyl-CoA
Location: peroxisomal matrix
Catalyst: AMACR, alpha-methylacyl-CoA racemase activity (EC 5.1.99.4)
The isomerization of 25(R) TetraHCA-CoA to (24R, 25R) 3alpha,7alpha,12alpha,24-tetrahydroxy-5beta-cholestanoyl-CoA, catalyzed by 2-methylacyl-CoA racemase, occurs in the peroxisomal matrix.
Where:
  (24R, 25R) 3alpha,7alpha,12alpha,24-tetrahydroxy-5beta-cholestanoyl-CoA = (24R,25R)-3alpha,7alpha,12alpha,24-tetrahydroxy-5beta-cholestan-26-oyl-CoA
Evidence (PubMed): 11060344, 7649182, 10655068
Leads on, in another pathway, to: (24R, 25R) 3alpha,7alpha,12alpha,24-tetrahydroxy-5beta-cholestanoyl-CoA is oxidized to 3alpha,7alpha,12alpha-trihydroxy-5beta-cholest-24-one-CoA

Step 18. 4-cholesten-7alpha,24(S)-diol-3-one is reduced to 5beta-cholestan-7alpha,24(S)-diol-3-one
Reaction: NADPH [cytosol] + 4CHOL7a,24(S)DONE [endoplasmic reticulum membrane] + H+ [cytosol] => 5beta-cholestan-7alpha,24(S)-diol-3-one [cytosol] + NADP+ [cytosol]
Catalyst: AKR1D1 [cytosol], alcohol dehydrogenase (NADP+) activity (EC 1.1.1.2)
4-Cholesten-7alpha,24(S)-diol-3-one, NADPH, and H+ react to form 5beta-cholestan-7alpha,24(S)-diol-3-one and NADP+. This reaction is catalyzed by AKR1D1 (3-oxo-5-beta-steroid 4-dehydrogenase). AKR1D1 is localized to the cytosol, and in the course of the reaction its steroid substrate moves from the endoplasmic reticulum membrane to the cytosol. It is unclear whether this translocation results simply from its increased hydrophilicity or is mediated by the enzyme or another transport protein (Russell 2003).
Where:
  5beta-cholestan-7alpha,24(S)-diol-3-one = (24S)-7alpha,24-dihydroxy-5beta-cholestan-3-one
Evidence (PubMed): 12543708, 7508385
Next: step 19

Step 19. 5beta-cholestan-7alpha,24(S)-diol-3-one is reduced to 5beta-cholestan-3alpha,7alpha,24(S)-triol
Reaction: NADPH + 5beta-cholestan-7alpha,24(S)-diol-3-one + H+ => 5beta-cholestan-3alpha,7alpha,24(S)-triol + NADP+
Location: cytosol
Catalyst: Aldo-keto reductase family, alcohol dehydrogenase (NADP+) activity (EC 1.1.1.2)
5Beta-cholesten-7alpha,24(S)-diol-3-one and NADPH + H+ form 5beta-cholestan-3alpha,7alpha,24(S)-triol and NAPDP+. The reaction is catalyzed by 3alpha-hydroxysteroid dehydrogenase (AKR1C4), a cytosolic enzyme belonging to the aldo-keto reductase family (Dufort et al. 2001). Biochemical studies with rat proteins raise the possibility that other related enzymes may also carry out this reaction in vivo (Russell 2003).
Where:
  5beta-cholestan-3alpha,7alpha,24(S)-triol = (24S)-5beta-cholestane-3alpha,7alpha,24-triol
Evidence (PubMed): 12543708, 11158055
Next: step 20

Step 20. 5beta-cholestan-3alpha,7alpha,24(S)-triol is translocated from the cytosol to the mitochondrial matrix
Reaction: 5beta-cholestan-3alpha,7alpha,24(S)-triol [cytosol] => 5β-CHOL3α,7α,24(s)-triol [mitochondrial matrix]
Catalyst: unknown START protein [mitochondrial inner membrane], alcohol transmembrane transporter activity
5beta-cholestan-3alpha,7alpha,24(S)-triol is transported from the cytosol to the mitochondrial matrix. The transporter that mediates its passage across the inner mitochondrial membrane is unknown: the StAR protein that performs this function for cholesterol at the start of steroid hormone biosynthesis is excluded as StAR is not expressed in liver. Other members of the START family of transporters are candidates, however (Russell 2003).
Where:
  5β-CHOL3α,7α,24(s)-triol = (24S)-5beta-cholestane-3alpha,7alpha,24-triol
Evidence (PubMed): 12543708
Next: step 21

Step 21. CYP27A1 27-hydroxylates 5β-CHOL3α,7α,24(s)-triol
Reaction: NADPH + 5β-CHOL3α,7α,24(s)-triol + O2 + H+ => H2O + NADP+ + 5bCHOL3a,7a,24(s),27-tetrol
Location: mitochondrial matrix
Catalyst: CYP27A1, steroid hydroxylase activity
5β-cholestan-3α,7α,24(S)-triol, NADPH + H+, and O2 react to form 5β-cholestan-3α,7α,24(S),27-tetrol, NADP+, and H2O. This reaction occurs in the mitochondrial matrix, catalyzed by CYP27A1.
Where:
  5bCHOL3a,7a,24(s),27-tetrol = (24S)-5beta-cholestane-3alpha,7alpha,24,26-tetrol
Evidence (PubMed): 1708392, 9660774, 2019602
Next: step 22

Step 22. 5beta-cholestan-3alpha,7alpha,24(S),27-tetrol is oxidized to 3alpha,7alpha,24(S)-trihydroxy-5beta-cholestan-27-al
Reaction: NADPH + O2 + H+ + 5bCHOL3a,7a,24(s),27-tetrol => H2O + NADP+ + 3alpha,7alpha,24(S)-trihydroxy-5beta-cholestan-27-al
Location: mitochondrial matrix
Catalyst: CYP27A1, steroid hydroxylase activity
5beta-cholestan-3alpha,7alpha,24(S),27-tetrol, NADPH + H+, and O2 react to form 3alpha,7alpha,24(S)-trihydroxy-5beta-cholestan-27-al, NADP+, and H2O. This oxidation reaction occurs in the mitochondrial matrix, catalyzed by CYP27A1.
Where:
  3alpha,7alpha,24(S)-trihydroxy-5beta-cholestan-27-al = (24S)-3alpha,7alpha,24-trihydroxy-5beta-cholestan-26-al
Evidence (PubMed): 1708392, 9660774
Next: step 23

Step 23. 3alpha,7alpha,24(S)-trihydroxy-5beta-cholestan-27-al is oxidized to 3alpha,7alpha,24(S)-trihydroxy-5beta-cholestanoate (3,7,24THCA)
Reaction: NADPH + 3alpha,7alpha,24(S)-trihydroxy-5beta-cholestan-27-al + O2 + H+ => 3,7,24THCA + NADP+ + H2O
Location: mitochondrial matrix
Catalyst: CYP27A1, steroid hydroxylase activity
3alpha,7alpha,24(S)-trihydroxy-5beta-cholestan-27-al, NADPH + H+, and O2 react to form 3alpha,7alpha,24(S)-trihydroxy-5beta-cholestanoate (3,7,24THCA), NADP+, and H2O. This oxidation reaction occurs in the mitochondrial matrix, catalyzed by CYP27A1.
Where:
  3,7,24THCA = 3alpha,7alpha,24-trihydroxy-5beta-cholestan-26-oic acid
Evidence (PubMed): 1708392, 9660774
Next: step 24

Step 24. 3,7,24THCA [mitochondrial matrix] => 3,7,24THCA [cytosol]
Reaction: 3,7,24THCA [mitochondrial matrix] => 3,7,24THCA [cytosol]
3,7,24THCA (3alpha,7alpha,24(S)-trihydroxy-5beta-cholestanoate) is translocated from the mitochondrial matrix to the cytosol. The transporter that mediates its passage across the inner mitochondrial membrane has not been identified (Russell 2003). VLCS (SLC27A2), one of the enzymes that catalyzes CoA conjugation of 3,7,24THCA, may also be present in peroxisomes, and Mihalik et al. (2002) have hypothesized that 3,7,24THCA could be translocated unchanged from the mitochondrial matrix to the peroxisomal matrix and undergo conjugation there.
Evidence (PubMed): 12543708, 11980911
Next: step 26, step 25

Step 25. 3,7,24THCA is conjugated with Coenzyme A (SLC27A2 VLCS)
Reaction: 3,7,24THCA + CoA-SH + ATP => AMP + 3,7,24THCA-CoA + H2O + PPi
Location: cytosol
Catalyst: SLC27A2 [endoplasmic reticulum membrane], long-chain fatty acid-CoA ligase activity (EC 6.2.1.3)
3,7,24THCA (25(R) 3alpha,7alpha,24(S)-trihydroxy-5beta-cholestanoate), coenzyme A, and ATP react to form the CoA conjugate of 3,7,24THCA, AMP, pyrophosphate and water. This cytosolic reaction is catalyzed by SLC27A2 (VLCS). SLC27A5 (BACS) also catalyzes this reaction; the relative contributions of the two enzymes to de novo bile acid synthesis in vivo are not certain (Mihalik et al. 2002).
Where:
  3,7,24THCA-CoA = 3alpha,7alpha,24-trihydroxy-5beta-cholestan-26-oyl-CoA
Evidence (PubMed): 10749848, 10479480, 11980911
Next: step 27

Step 26. 3,7,24THCA is conjugated with Coenzyme A (SLC27A5 BACS)
Reaction: 3,7,24THCA + CoA-SH + ATP => AMP + 3,7,24THCA-CoA + H2O + PPi
Location: cytosol
Catalyst: SLC27A5 [endoplasmic reticulum membrane], long-chain fatty acid-CoA ligase activity (EC 6.2.1.3)
3,7,24THCA (25(R) 3alpha,7alpha,24(S)-trihydroxy-5beta-cholestanoate), coenzyme A, and ATP react to form the CoA conjugate of 3,7,24THCA, AMP, pyrophosphate and water. This cytosolic reaction is catalyzed by SLC27A5 (BACS). SLC27A2 (VLCS) also catalyzes this reaction; the relative contributions of the two enzymes to de novo bile acid synthesis in vivo are not certain (Mihalik et al. 2002).
Evidence (PubMed): 10749848, 10479480, 11980911
Next: step 27

Step 27. 3,7,24THCA-CoA [ cytosol] => 3,7,24THCA-CoA [peroxisome]
Reaction: 3,7,24THCA-CoA [cytosol] => 3,7,24THCA-CoA [peroxisomal matrix]
3,7,24THCA-CoA is transported from the cytosol into the peroxisome, in an ATP-dependent process mediated by an unknown transport protein in the peroxisomal membrane (Russell 2003; Une et al. 2003).
Evidence (PubMed): 12543708, 12966071
Next: step 28

Step 28. 3,7,24THCA-CoA => (24R, 25R) 3alpha,7alpha,24-trihydroxy-5beta-cholestanoyl-CoA
Reaction: 3,7,24THCA-CoA => 3,7,24THCA-CoA
Location: peroxisomal matrix
Catalyst: AMACR, alpha-methylacyl-CoA racemase activity (EC 5.1.99.4)
The isomerization of 3,7,24THCA-CoA to (24R, 25R) 3alpha,7alpha,24-trihydroxy-5beta-cholestanoyl-CoA, catalyzed by 2-methylacyl-CoA racemase, occurs in the peroxisomal matrix.
Evidence (PubMed): 11060344, 7649182, 10655068
Leads on, in another pathway, to: (24R, 25R) 3alpha,7alpha,24-trihydroxy-5beta-cholestanoyl-CoA is oxidized to 3alpha,7alpha-dihydroxy-5beta-cholest-24-one-CoA

Members (13): AKR1C1, AKR1C2, AKR1C3, AKR1C4, AKR1D1, AMACR, CYP27A1, CYP39A1, CYP46A1, CYP8B1, HSD3B7, SLC27A2, SLC27A5

These steps make up the pathway: Synthesis of bile acids and bile salts via 24-hydroxycholesterol
Reactome R-HSA-193775; GO: bile acid biosynthetic process (GO:0006699)

Parent pathway: Synthesis of bile acids and bile salts

In the body, 24-hydroxycholesterol is synthesized in the brain, exported to the liver, and converted there to bile acids and bile salts. This pathway is only a minor source of bile acids and bile salts, but appears to be critical for the disposal of excess cholesterol from the brain (Bjorkhem et al. 1998; Javitt 2002).
In the liver, conversion of 24-hydroxycholesterol to bile acids and bile salts is initiated with hydroxylation and oxidoreductase reactions to form 4-cholesten-7alpha,24(S)-diol-3-one. The pathway then branches: hydroxylation of 4-cholesten-7alpha,24(S)-diol-3-one to 4-cholesten-7alpha,12alpha,24(S)-triol-3-one leads ultimately to the formation of cholate, while its reduction to 5beta-cholestan-7alpha,24(S)-diol-3-one leads to chenodeoxycholate formation. In both branches, reactions in the cytosol, the mitochondrial matrix, and the peroxisomal matrix result in modifications to the ring structure, shortening and oxidation of the side chain, conversion to a Coenzyme A derivative, and conjugation with the amino acids glycine or taurine (Russell 2003). These reactions are outlined in the figure below. The final three reactions are identical to ones of bile salt synthesis initiated by 7alpha-hydroxylation and are shown as arrows with no substrates.
Evidence (PubMed): 9717719, 11969205, 12543708